RHEA:79879: a ribonucleoside 5'-diphosphate + GTP = a ribonucleoside 5'-triphosphate + GDP

Left side:
- a ribonucleoside 5'-diphosphate [nucleoside 5'-diphosphate(3−)]: CHEBI:57930; formula C5H8O10P2R, charge -3; SMILES *[C@@H]1O[C@H](COP(=O)([O-])OP(=O)([O-])[O-])[C@@H](O)[C@H]1O
- GTP [GTP(4−)]: CHEBI:37565; formula C10H12N5O14P3, charge -4; SMILES Nc1nc2c(ncn2[C@@H]2O[C@H](COP(=O)([O-])OP(=O)([O-])OP(=O)([O-])[O-])[C@@H](O)[C@H]2O)c(=O)[nH]1
Right side:
- a ribonucleoside 5'-triphosphate [nucleoside 5'-triphoshate(4−)]: CHEBI:61557; formula C5H8O13P3R, charge -4; SMILES *[C@@H]1O[C@H](COP(=O)([O-])OP(=O)([O-])OP(=O)([O-])[O-])[C@@H](O)[C@H]1O
- GDP [GDP(3−)]: CHEBI:58189; formula C10H12N5O11P2, charge -3; SMILES Nc1nc2c(ncn2[C@@H]2O[C@H](COP(=O)([O-])OP(=O)([O-])[O-])[C@@H](O)[C@H]2O)c(=O)[nH]1
Reaction SMILES (left to right): *[C@@H]1O[C@H](COP(=O)([O-])OP(=O)([O-])[O-])[C@@H](O)[C@H]1O.NC1=NC2=C(N=CN2[C@@H]2O[C@H](COP(=O)([O-])OP(=O)([O-])OP(=O)([O-])[O-])[C@@H](O)[C@H]2O)C(=O)N1>>*[C@@H]1O[C@H](COP(=O)([O-])OP(=O)([O-])OP(=O)([O-])[O-])[C@@H](O)[C@H]1O.NC1=NC2=C(N=CN2[C@@H]2O[C@H](COP(=O)([O-])OP(=O)([O-])[O-])[C@@H](O)[C@H]2O)C(=O)N1
Status: approved, chemically balanced.
General form of 4 reaction(s):
- GDP + ATP = GTP + ADP (RHEA:27686)
- CDP + GTP = CTP + GDP (RHEA:79859)
- GTP + UDP = UTP + GDP (RHEA:79863)
- dTDP + GTP = dTTP + GDP (RHEA:79867)

Literature: PMID:23416111
